Pentose phosphate pathway in Streptococcus pyogenes serotype M3 (strain ATCC BAA-595 / MGAS315)

Class: Carbohydrate degradation

Sub-pathway: D-ribose 5-phosphate from D-ribulose 5-phosphate (non-oxidative stage)
Step 1 of 1: Ribose-5-phosphate isomerase A, gene rpiA (SpyM3_0608), UniProt P0DF26, EC 5.3.1.6
  aldehydo-D-ribose 5-phosphate = D-ribulose 5-phosphate [RHEA:14657]
  Evidence for the pathway: by sequence model

Sub-pathway: D-glyceraldehyde 3-phosphate and beta-D-fructose 6-phosphate from D-ribose 5-phosphate and D-xylulose 5-phosphate (non-oxidative stage)
Step 2 of 3: Transaldolase, gene tal (SpyM3_1463), UniProt P0DG12, EC 2.2.1.2
  D-sedoheptulose 7-phosphate + D-glyceraldehyde 3-phosphate = D-erythrose 4-phosphate + beta-D-fructose 6-phosphate [RHEA:17053]
  Location: Cytoplasm
  Evidence for the pathway: by sequence model
